When yeast cells meet, karyogamy!
When yeast cells meet, karyogamy!. Romain Gibeaux, et al. Nucleus. 2013 May 1;4(3):182-188. PMC3720748, F2

Figure 2. A cascade of cellular events triggered by distinct, but interconnected molecular systems, is required for mating and nuclear fusion. (A) Stimulation by mating pheromone (here, α-factor in the case of a MATa cell) of the G protein-coupled seven-transmembrane receptor Ste2 leads to the activation of the pheromone MAP kinase signaling pathway, consisting of the scaffold protein Ste5 and the three canonical MAP kinases Ste11, Ste7 and Fus3. Fus3 regulates a number of cytoplasmic proteins and nuclear transcriptional regulators, thereby triggering cell cycle arrest and the expression of factors needed for mating. Prior the activation of the mating program and cell polarization, MTs are anchored at the SPB, through the interaction of the γ-tubulin receptor Spc72 with the SPB protein Nud1. (B) Upon pheromone stimulation, MTs are relocated from the SPB to the half-bridge (HB) via the interaction of Spc72 with Kar1. Concomitantly, Myo2 linked to the MT plus end-tracking protein Bim1 through the adaptor protein Kar9 moves MTs along polarized actin cables and therefore orients the nucleus toward the shmoo tip. At the shmoo tip, the MT plus ends interact persistently via the interaction of plus end-located Kar3 with the Gα subunit of the Ste2 receptor. Simultaneously, a mating specific cytoplasmic Cik1 form is expressed, heterodimerizes with Kar3 and binds to Spc72. (C) After cell-cell fusion, MTs protrude into the cytoplasm of the mating partner. When they reach the opposite SPB, they interact with Spc72-anchored Kar3 and the congression of the haploid nuclei starts. Possibly, MT plus end-located Kar3 interacts transiently with MTs from the mating partner to guide the MTs before they reach the opposite SPB. (D) When the two nuclei become close enough, nuclear and SPB fusion is initiated in a three-step pathway. First, the outer nuclear membrane fuses, initiated by Prm3 and facilitated by Kar5. In a second step, the inner nuclear membrane fuses using Kar2 and Kar8. Only finally is the SPB fusion occurring (for more details about nuclear and SPB fusion see refs.,).

Candidate Homo sapiens genes, from OCR of the figure and alias matching: PRM3, ACTA1, ACTA2, ACTB, ACTC1, ACTG1, ACTG2, CABLES1, STK24, SFTPB, GSTM1, MYO5A, MYO5B, MYO5C
